Curated chemical-gene interactions, Comparative Toxicogenomics Database
Organism: Rattus norvegicus

The compound results in decreased activity of protein:
- Cyp1a1, Cyp2b1 (PMID 7990171)

The compound results in increased expression of protein:
- Cyp2e1 (PMID 8517779)

Interactions in context:
- Acetone promotes the reaction [the compound results in increased expression of CYP2E1 protein] (PMID 8996725)

Effects on cell and tissue processes:
- the compound affects potassium ion homeostasis, in Saccule and Utricle, Cells, Cultured (PMID 33722544)
- [the compound affects potassium ion homeostasis] which results in decreased abundance of Potassium, in Saccule and Utricle, Cells, Cultured (PMID 33722544)

Compound: 2-xylene (MeSH C026114)
